FIB-associated protein complex
Homo sapiens, CORUM

FIB-associated protein complexes contain a number of ribosomal proteins and potential trans-acting factors involved in ribosome biogenesis, and the complexes are dependent on RNA integrity.

Functions: rRNA modification; nucleus; rRNA processing; ribosome biogenesis
Cell line: kidney
Purification: anti tag coimmunoprecipitation
Reference: PMID 14583623

Subunits (6):
- C1QBP (complement C1q binding protein): Complement component 1 Q subcomponent-binding protein, mitochondrial
- FBL (fibrillarin rRNA 2'-O-methyltransferase): rRNA 2'-O-methyltransferase fibrillarin
- PRMT1 (protein arginine methyltransferase 1): Protein arginine N-methyltransferase 1
- PRMT5 (protein arginine methyltransferase 5): Protein arginine N-methyltransferase 5
- TUBA1A (tubulin alpha 1a): Tubulin alpha-1A chain
- TUBB1 (tubulin beta 1 class VI): Tubulin beta-1 chain
